# Dnmt1 (DNA methyltransferase 1)

Organism: Mus musculus
Source: PhosphoSitePlus regulatory sites

Modified sites with a known effect (1):
- S515 phosphorylation: MQEKIYIsKIVVEFL | domain DNMT1-RFD | function: protein conformation; enzymatic activity, induced | note: important for an interaction between the N-terminal and the catalytic domain of DNMT1 | PMID 17965600

Protein type: Amino Acid Metabolism - cysteine and methionine; Cell development/differentiation; EC 2.1.1.37; METHYLTRANSFERASE; Methyltransferase; Methyltransferase, DNA; Transcription regulation
UniProt: P13864
